L-arabinan degradation in Aspergillus clavatus (strain ATCC 1007 / CBS 513.65 / DSM 816 / NCTC 3887 / NRRL 1 / QM 1276 / 107)

Class: Glycan metabolism

Member: Probable alpha-L-arabinofuranosidase B, gene abfB, UniProt A1CGD1, EC 3.2.1.55
  Hydrolysis of terminal non-reducing alpha-L-arabinofuranoside residues in alpha-L-arabinosides.
  Location: Secreted
  Function: Alpha-L-arabinofuranosidase involved in the degradation of arabinoxylan, a major component of plant hemicellulose. Able to hydrolyze 1,5-, 1,3- and 1,2-alpha-linkages not only in L-arabinofuranosyl oligosaccharides, but also in polysaccharides containing terminal non-reducing L-arabinofuranoses in side chains, like L-arabinan, arabinogalactan and arabinoxylan (By similarity).
Member: Probable alpha-L-arabinofuranosidase C, gene abfC, UniProt A1CQC3, EC 3.2.1.55
  Hydrolysis of terminal non-reducing alpha-L-arabinofuranoside residues in alpha-L-arabinosides.
  Location: Secreted
Member: Probable arabinan endo-1,5-alpha-L-arabinosidase A, gene abnA, UniProt A1CLG4, EC 3.2.1.99
  Endohydrolysis of (1->5)-alpha-arabinofuranosidic linkages in (1->5)-arabinans.
  Location: Secreted
Member: Probable arabinan endo-1,5-alpha-L-arabinosidase C, gene abnC, UniProt A1CN18, EC 3.2.1.99
  Endohydrolysis of (1->5)-alpha-arabinofuranosidic linkages in (1->5)-arabinans.
  Location: Secreted
  Function: Endo-1,5-alpha-L-arabinanase involved in degradation of pectin. Its preferred substrate is linear 1,5-alpha-L-arabinan (By similarity).
